Relations of Homo sapiens all-trans-3,4-didehydroretinol in Recon X, through Pathway Commons
Pathway Commons derived these pairs by rule from the database's reactions. Any PMIDs belong to those reactions, and may not test the pair.

all-trans-3,4-didehydroretinol is produced from all-trans-3,4-didehydroretinoate(1-) [PMID 9647871].
all-trans-3,4-didehydroretinol is used to produce all-trans-3,4-didehydroretinoate(1-) [PMID 9647871].